EC 3.1.27, Endoribonucleases producing other than XX-phosphomonoesters (SABIO-RK enzyme)
Class: Hydrolases > Acting on ester bonds > Endoribonucleases producing other than XX-phosphomonoesters

Reactions measured:
- H2O + 6'-Carboxyfluorescein-dArUdAdA-6-carboxytetramethylrhodamine <-> 2'-dAdA-6-Carboxytetramethylrhodamine + 6-Carboxyfluorescein-dArU-3'-phosphate
- H2O + 6'-Carboxyfluorescein-dArCdAdA-6-carboxytetramethylrhodamine <-> 2'-dAdA-6-Carboxytetramethylrhodamine + 6-Carboxyfluorescein-dArC-3'-phosphate
- H2O + Uridylyl-(3'-5')-adenosine <-> UMP + Adenosine
- H2O + Adenylyl-3',5'-adenosine <-> AMP + Adenosine
- H2O + Guanylyl-(3',5')-adenosine <-> GMP + Adenosine
- H2O + Cytidylyl-(3',5')-adenosine <-> CMP + Adenosine